Spheroidene (cpd14630) in ModelSEED biochemistry

formula C41H60O, charge 0, mass 568.0; SMILES COC(C)(C)C/C=C/C(C)=C/C=C/C(C)=C/C=C/C(C)=C/C=C/C=C(C)/C=C/C=C(\C)CC/C=C(\C)CCC=C(C)C; InChIKey FJOCMTHZSURUFA-AXYGSFPTSA-N

Synonyms: (6E,10E,12E,14E,16E,18E,20E,22E,24E,26E,28E)-31-methoxy-2,6,10,14,19,23,27,31-octamethyldotriaconta-2,6,10,12,14,16,18,20,22,24,26,28-dodecaene; 1-methoxy-3,4-didehydro-1,2,7',8'-tetrahydro-psi,psi-carotene; 3,4-didehydro-1,2,7',8'-tetrahydro-1-methoxy-psi,psi-carotene; all-trans-spheroidene

KEGG C15900; MetaCyc CPD-11468; ChEBI 35330

Formed in:
- S-Adenosyl-L-methionine + Demethylspheroidene <=> S-Adenosyl-homocysteine + H+ + Spheroidene (rxn07366, EC 2.1.1.210)
- O2 + Methoxyneurosporene + Donor-H2 <=> 2 H2O + Spheroidene + Acceptor (rxn21021, EC 1.14.99.-)
Consumed in:
- H2O + Spheroidene <=> Hydroxyspheroidene (rxn07367, EC 4.2.1.131)
- O2 + Spheroidene => H2O + Spheroidenone (rxn07368, EC 1.-.-.-)
- O2 + Spheroidene + Reduced-ferredoxins <=> H2O + Spheroidenone + Oxidized-ferredoxins (rxn21022, EC 1.14.15.-)
- O2 + Reducedferredoxin + Spheroidene <=> H2O + Oxidizedferredoxin + Spheroidenone (rxn39820)
- 2 O2 + 4 H+ + Spheroidene + 4 Reduced-ferredoxins <=> 3 H2O + Spheroidenone + 4 Oxidized-ferredoxins (rxn46342)
- O2 + 2 H+ + Spheroidene + 2 Reduced-ferredoxins <=> H2O + 2 Oxidized-ferredoxins + 2-hydroxyspheroidene (rxn46712)
- 2 O2 + 4 H+ + Spheroidene + 4 reduced [2Fe-2S]-[ferredoxin] <=> 3 H2O + Spheroidenone + 4 oxidized [2Fe-2S]-[ferredoxin] (rxn50133)
- O2 + 2 H+ + Spheroidene + 2 reduced [2Fe-2S]-[ferredoxin] <=> H2O + 2-hydroxyspheroidene + 2 oxidized [2Fe-2S]-[ferredoxin] (rxn52792)